Organism: Homo sapiens
Source: CollecTRI2
Regulator class: candidate transcription cofactor
Content: signed links from curated resources and from text mining of abstracts (ExTRI2); counts in brackets are statements of an increase or a decrease

Repressed targets (7):
- CDK7 (cyclin dependent kinase 7): ExTRI2; PMID 24885447
- BAX (BCL2 associated X, apoptosis regulator): ExTRI2; PMID 32540359
- CASP3 (caspase 3): ExTRI2; PMID 32540359
- CCNH (cyclin H): ExTRI2; PMID 24885447
- MNAT1 (MNAT1 component of CDK activating kinase): ExTRI2; PMID 24885447
- TP53 (tumor protein p53): ExTRI2; PMID 32540359
- BCL2 (BCL2 apoptosis regulator): ExTRI2; PMID 32540359

Targets with no sign in the literature, given a negative sign by the database's default rules (4):
- GTF2H3 (general transcription factor IIH subunit 3): ExTRI2; PMID 30068551
- LGALS1 (galectin 1): ExTRI2; PMID 23188830
- RARA (retinoic acid receptor alpha): ExTRI2; PMID 15670742
- UHRF1 (ubiquitin like with PHD and ring finger domains 1): ExTRI2; PMID 29074623

Regulator: GTF2H5 (general transcription factor IIH subunit 5)
